PCGF1
Organism: Homo sapiens
Identifier: Q9BSM1
Protein name: Polycomb group RING finger protein 1

Regulation collected from pathway and interaction resources:
1. BIRC6+RPS27A complex activates PCGF1 [SIGNOR; PMID 34199813]
2. BIRC6+UBA52 complex activates PCGF1 [SIGNOR; PMID 34199813]
3. BIRC6+UBB complex activates PCGF1 [SIGNOR; PMID 34199813]
4. BIRC6+UBC complex activates PCGF1 [SIGNOR; PMID 34199813]
5. RPS27A+UBE2A complex activates PCGF1 [SIGNOR; PMID 34199813]
6. RPS27A+UBE2B complex activates PCGF1 [SIGNOR; PMID 34199813]
7. RPS27A+UBE2C complex activates PCGF1 [SIGNOR; PMID 34199813]
8. RPS27A+UBE2D1 complex activates PCGF1 [SIGNOR; PMID 34199813]
9. RPS27A+UBE2D2 complex activates PCGF1 [SIGNOR; PMID 34199813]
10. RPS27A+UBE2D3 complex activates PCGF1 [SIGNOR; PMID 34199813]
11. RPS27A+UBE2D4 complex activates PCGF1 [SIGNOR; PMID 34199813]
12. RPS27A+UBE2E1 complex activates PCGF1 [SIGNOR; PMID 34199813]
13. RPS27A+UBE2E2 complex activates PCGF1 [SIGNOR; PMID 34199813]
14. RPS27A+UBE2E3 complex activates PCGF1 [SIGNOR; PMID 34199813]
15. RPS27A+UBE2G1 complex activates PCGF1 [SIGNOR; PMID 34199813]
16. RPS27A+UBE2G2 complex activates PCGF1 [SIGNOR; PMID 34199813]
17. RPS27A+UBE2H complex activates PCGF1 [SIGNOR; PMID 34199813]
18. RPS27A+UBE2I complex activates PCGF1 [SIGNOR; PMID 34199813]
19. RPS27A+UBE2J1 complex activates PCGF1 [SIGNOR; PMID 34199813]
20. RPS27A+UBE2J2 complex activates PCGF1 [SIGNOR; PMID 34199813]
21. RPS27A+UBE2K complex activates PCGF1 [SIGNOR; PMID 34199813]
22. RPS27A+UBE2L3 complex activates PCGF1 [SIGNOR; PMID 34199813]
23. RPS27A+UBE2L5 complex activates PCGF1 [SIGNOR; PMID 34199813]
24. RPS27A+UBE2L6 complex activates PCGF1 [SIGNOR; PMID 34199813]
25. RPS27A+UBE2M complex activates PCGF1 [SIGNOR; PMID 34199813]
26. RPS27A+UBE2N complex activates PCGF1 [SIGNOR; PMID 34199813]
27. RPS27A+UBE2NL complex activates PCGF1 [SIGNOR; PMID 34199813]
28. RPS27A+UBE2Q1 complex activates PCGF1 [SIGNOR; PMID 34199813]
29. RPS27A+UBE2Q2 complex activates PCGF1 [SIGNOR; PMID 34199813]
30. RPS27A+UBE2R2 complex activates PCGF1 [SIGNOR; PMID 34199813]
31. RPS27A+UBE2S complex activates PCGF1 [SIGNOR; PMID 34199813]
32. RPS27A+UBE2T complex activates PCGF1 [SIGNOR; PMID 34199813]
33. RPS27A+UBE2U complex activates PCGF1 [SIGNOR; PMID 34199813]
34. RPS27A+UBE2V1 complex activates PCGF1 [SIGNOR; PMID 34199813]
35. RPS27A+UBE2V2 complex activates PCGF1 [SIGNOR; PMID 34199813]
36. RPS27A+UBE2W complex activates PCGF1 [SIGNOR; PMID 34199813]
37. RPS27A+UBE2Z complex activates PCGF1 [SIGNOR; PMID 34199813]
38. UBA52+UBE2A complex activates PCGF1 [SIGNOR; PMID 34199813]
39. UBA52+UBE2B complex activates PCGF1 [SIGNOR; PMID 34199813]
40. UBA52+UBE2C complex activates PCGF1 [SIGNOR; PMID 34199813]
41. UBA52+UBE2D1 complex activates PCGF1 [SIGNOR; PMID 34199813]
42. UBA52+UBE2D2 complex activates PCGF1 [SIGNOR; PMID 34199813]
43. UBA52+UBE2D3 complex activates PCGF1 [SIGNOR; PMID 34199813]
44. UBA52+UBE2D4 complex activates PCGF1 [SIGNOR; PMID 34199813]
45. UBA52+UBE2E1 complex activates PCGF1 [SIGNOR; PMID 34199813]
46. UBA52+UBE2E2 complex activates PCGF1 [SIGNOR; PMID 34199813]
47. UBA52+UBE2E3 complex activates PCGF1 [SIGNOR; PMID 34199813]
48. UBA52+UBE2G1 complex activates PCGF1 [SIGNOR; PMID 34199813]
49. UBA52+UBE2G2 complex activates PCGF1 [SIGNOR; PMID 34199813]
50. UBA52+UBE2H complex activates PCGF1 [SIGNOR; PMID 34199813]
51. UBA52+UBE2I complex activates PCGF1 [SIGNOR; PMID 34199813]
52. UBA52+UBE2J1 complex activates PCGF1 [SIGNOR; PMID 34199813]
53. UBA52+UBE2J2 complex activates PCGF1 [SIGNOR; PMID 34199813]
54. UBA52+UBE2K complex activates PCGF1 [SIGNOR; PMID 34199813]
55. UBA52+UBE2L3 complex activates PCGF1 [SIGNOR; PMID 34199813]
56. UBA52+UBE2L5 complex activates PCGF1 [SIGNOR; PMID 34199813]
57. UBA52+UBE2L6 complex activates PCGF1 [SIGNOR; PMID 34199813]
58. UBA52+UBE2M complex activates PCGF1 [SIGNOR; PMID 34199813]
59. UBA52+UBE2N complex activates PCGF1 [SIGNOR; PMID 34199813]
60. UBA52+UBE2NL complex activates PCGF1 [SIGNOR; PMID 34199813]
61. UBA52+UBE2Q1 complex activates PCGF1 [SIGNOR; PMID 34199813]
62. UBA52+UBE2Q2 complex activates PCGF1 [SIGNOR; PMID 34199813]
63. UBA52+UBE2R2 complex activates PCGF1 [SIGNOR; PMID 34199813]
64. UBA52+UBE2S complex activates PCGF1 [SIGNOR; PMID 34199813]
65. UBA52+UBE2T complex activates PCGF1 [SIGNOR; PMID 34199813]
66. UBA52+UBE2U complex activates PCGF1 [SIGNOR; PMID 34199813]
67. UBA52+UBE2V1 complex activates PCGF1 [SIGNOR; PMID 34199813]
68. UBA52+UBE2V2 complex activates PCGF1 [SIGNOR; PMID 34199813]
69. UBA52+UBE2W complex activates PCGF1 [SIGNOR; PMID 34199813]
70. UBA52+UBE2Z complex activates PCGF1 [SIGNOR; PMID 34199813]
71. UBB+UBE2A complex activates PCGF1 [SIGNOR; PMID 34199813]
72. UBB+UBE2B complex activates PCGF1 [SIGNOR; PMID 34199813]
73. UBB+UBE2C complex activates PCGF1 [SIGNOR; PMID 34199813]
74. UBB+UBE2D1 complex activates PCGF1 [SIGNOR; PMID 34199813]
75. UBB+UBE2D2 complex activates PCGF1 [SIGNOR; PMID 34199813]
76. UBB+UBE2D3 complex activates PCGF1 [SIGNOR; PMID 34199813]
77. UBB+UBE2D4 complex activates PCGF1 [SIGNOR; PMID 34199813]
78. UBB+UBE2E1 complex activates PCGF1 [SIGNOR; PMID 34199813]
79. UBB+UBE2E2 complex activates PCGF1 [SIGNOR; PMID 34199813]
80. UBB+UBE2E3 complex activates PCGF1 [SIGNOR; PMID 34199813]
81. UBB+UBE2G1 complex activates PCGF1 [SIGNOR; PMID 34199813]
82. UBB+UBE2G2 complex activates PCGF1 [SIGNOR; PMID 34199813]
83. UBB+UBE2H complex activates PCGF1 [SIGNOR; PMID 34199813]
84. UBB+UBE2I complex activates PCGF1 [SIGNOR; PMID 34199813]
85. UBB+UBE2J1 complex activates PCGF1 [SIGNOR; PMID 34199813]
86. UBB+UBE2J2 complex activates PCGF1 [SIGNOR; PMID 34199813]
87. UBB+UBE2K complex activates PCGF1 [SIGNOR; PMID 34199813]
88. UBB+UBE2L3 complex activates PCGF1 [SIGNOR; PMID 34199813]
89. UBB+UBE2L5 complex activates PCGF1 [SIGNOR; PMID 34199813]
90. UBB+UBE2L6 complex activates PCGF1 [SIGNOR; PMID 34199813]
91. UBB+UBE2M complex activates PCGF1 [SIGNOR; PMID 34199813]
92. UBB+UBE2N complex activates PCGF1 [SIGNOR; PMID 34199813]
93. UBB+UBE2NL complex activates PCGF1 [SIGNOR; PMID 34199813]
94. UBB+UBE2Q1 complex activates PCGF1 [SIGNOR; PMID 34199813]
95. UBB+UBE2Q2 complex activates PCGF1 [SIGNOR; PMID 34199813]
96. UBB+UBE2R2 complex activates PCGF1 [SIGNOR; PMID 34199813]
97. UBB+UBE2S complex activates PCGF1 [SIGNOR; PMID 34199813]
98. UBB+UBE2T complex activates PCGF1 [SIGNOR; PMID 34199813]
99. UBB+UBE2U complex activates PCGF1 [SIGNOR; PMID 34199813]
100. UBB+UBE2V1 complex activates PCGF1 [SIGNOR; PMID 34199813]
101. UBB+UBE2V2 complex activates PCGF1 [SIGNOR; PMID 34199813]
102. UBB+UBE2W complex activates PCGF1 [SIGNOR; PMID 34199813]
103. UBB+UBE2Z complex activates PCGF1 [SIGNOR; PMID 34199813]
104. UBC+UBE2A complex activates PCGF1 [SIGNOR; PMID 34199813]
105. UBC+UBE2B complex activates PCGF1 [SIGNOR; PMID 34199813]
106. UBC+UBE2C complex activates PCGF1 [SIGNOR; PMID 34199813]
107. UBC+UBE2D1 complex activates PCGF1 [SIGNOR; PMID 34199813]
108. UBC+UBE2D2 complex activates PCGF1 [SIGNOR; PMID 34199813]
109. UBC+UBE2D3 complex activates PCGF1 [SIGNOR; PMID 34199813]
110. UBC+UBE2D4 complex activates PCGF1 [SIGNOR; PMID 34199813]
111. UBC+UBE2E1 complex activates PCGF1 [SIGNOR; PMID 34199813]
112. UBC+UBE2E2 complex activates PCGF1 [SIGNOR; PMID 34199813]
113. UBC+UBE2E3 complex activates PCGF1 [SIGNOR; PMID 34199813]
114. UBC+UBE2G1 complex activates PCGF1 [SIGNOR; PMID 34199813]
115. UBC+UBE2G2 complex activates PCGF1 [SIGNOR; PMID 34199813]
116. UBC+UBE2H complex activates PCGF1 [SIGNOR; PMID 34199813]
117. UBC+UBE2I complex activates PCGF1 [SIGNOR; PMID 34199813]
118. UBC+UBE2J1 complex activates PCGF1 [SIGNOR; PMID 34199813]
119. UBC+UBE2J2 complex activates PCGF1 [SIGNOR; PMID 34199813]
120. UBC+UBE2K complex activates PCGF1 [SIGNOR; PMID 34199813]
121. UBC+UBE2L3 complex activates PCGF1 [SIGNOR; PMID 34199813]
122. UBC+UBE2L5 complex activates PCGF1 [SIGNOR; PMID 34199813]
123. UBC+UBE2L6 complex activates PCGF1 [SIGNOR; PMID 34199813]
124. UBC+UBE2M complex activates PCGF1 [SIGNOR; PMID 34199813]
125. UBC+UBE2N complex activates PCGF1 [SIGNOR; PMID 34199813]
126. UBC+UBE2NL complex activates PCGF1 [SIGNOR; PMID 34199813]
127. UBC+UBE2Q1 complex activates PCGF1 [SIGNOR; PMID 34199813]
128. UBC+UBE2Q2 complex activates PCGF1 [SIGNOR; PMID 34199813]
129. UBC+UBE2R2 complex activates PCGF1 [SIGNOR; PMID 34199813]
130. UBC+UBE2S complex activates PCGF1 [SIGNOR; PMID 34199813]
131. UBC+UBE2T complex activates PCGF1 [SIGNOR; PMID 34199813]
132. UBC+UBE2U complex activates PCGF1 [SIGNOR; PMID 34199813]
133. UBC+UBE2V1 complex activates PCGF1 [SIGNOR; PMID 34199813]
134. UBC+UBE2V2 complex activates PCGF1 [SIGNOR; PMID 34199813]
135. UBC+UBE2W complex activates PCGF1 [SIGNOR; PMID 34199813]
136. UBC+UBE2Z complex activates PCGF1 [SIGNOR; PMID 34199813]
137. AR (Androgen receptor) regulates transcription of PCGF1 [HTRIdb; PMID 20610535]
138. Binding partners, no direction known: BCOR [DIP, HINT, IntAct, Lit-BM-17; PMID 23523425, 16943429, 26496610, 27505670, 33961781, 22325352, 26687479, 27705803]; BCORL1 [DIP, HINT, IntAct, Lit-BM-17; PMID 23523425, 27568929, 33961781, 22325352, 26687479, 27505670, 27705803]; CALCOCO2 [HPRD, SPIKE; PMID 16189514, 17145710]; CBX7 [HINT, IntAct; PMID 21282530, 33961781]; CBX8 [HINT, IntAct; PMID 21282530, 27505670, 33961781]; RING1 [HINT, IntAct, Lit-BM-17; PMID 16943429, 33961781, 22493164, 22325352, 26687479, 27505670, 27705803]; RNF2 [HINT, HuRI, InnateDB, IntAct, Lit-BM-17; PMID 16943429, 18460542, 26151332, 26496610, 27505670, 33961781, 24457600, 22493164, 32296183, 22325352, 26687479, 27705803]

Intercellular roles and location: intracellular